A KEGG ortholog group

## Reactions catalysed
  Acetyl-CoA + Rhazimol <=> CoA + Akuammiline (R13362)

## Pathways
  Indole alkaloid biosynthesis (map00901)
  Biosynthesis of secondary metabolites (map01110)

## Functional classification
  Enzymes > 2. Transferases > 2.3  Acyltransferases > 2.3.1  Transferring groups other than aminoacyl groups > 2.3.1.322  akuammiline synthase

The ortholog described above: akuammiline synthase 2
KEGG ortholog K27840
Symbol: AKS2
EC: 2.3.1.322

## References
  Wang Z et al. Deciphering and reprogramming the cyclization regioselectivity in bifurcation of indole alkaloid biosynthesis. Chem Sci 13:12389-12395 (2022) doi:10.1039/d2sc03612f
